A drug

Efficacy
Hematinic, Supplement (iron)

The drug described above: Iron dextran (USP)
KEGG drug D02141
Also called: Infed (TN)

Classification
Anatomical Therapeutic Chemical (ATC) classification > B BLOOD AND BLOOD FORMING ORGANS > B05 BLOOD SUBSTITUTES AND PERFUSION SOLUTIONS > B05A BLOOD AND RELATED PRODUCTS > B05AA Blood substitutes and plasma protein fractions > B05AA05 Dextran

Comment
Same as: C13774
ATC code: B05AA05
Chemical structure group: DG00180
Product (DG00180): D02141<US> D06539<US>

Cross-references
CAS: 9004-66-4
PubChem: 7849202
ChEBI: 78291
J-GLOBAL: J947D
» Japanese version   » Back
